Caption: Schematic diagram depicting the possible molecular mechanisms by which mitoQ prevents renal tubular cell injury by maintaining mitochondrial integrity under HG conditions. Under HG conditions, nuclear Nrf2 expression and activity are down-regulated in tubular cells, which decreases PINK1 transcription and subsequent Parkin phosphorylations and then leads to defective mitophagy. This insufficient mitophagy results in ROS overproduction and aberrant mitochondrial dynamics characterized by Drp1 activation and Mfn2 suppression, changes accompanied by mitochondrial dysfunction, fragmented mitochondria accumulation and mitochondrial apoptotic pathway activation, i.e., caspase 3 release, which eventually leads to cell apoptosis. Interestingly, mitoQ treatment increases the dissociation of Nrf2 from Keap1, and the nuclear location of the former up-regulates the transcription of PINK and restores mitophagy, which maintains mitochondrial quality control, thereby attenuating hyperglycemia-induced tubular injury and apoptosis.
Paper: The mitochondria-targeted antioxidant MitoQ ameliorated tubular injury mediated by mitophagy in diabetic kidney disease via Nrf2/PINK1. Li Xiao, et al. Redox Biol. 2017 Apr;11:297-311. PMC5196243, F9
Pathway figure: Schematic diagram depicting the possible molecular mechanisms by which mitoQ prevents renal tubular cell injury by maintaining mitochondrial integrity under HG conditions
